Curated chemical-gene interactions, Comparative Toxicogenomics Database
Organism: Cavia porcellus

The compound binds to protein:
- HTR1B (PMID 11888550)

Effects on cell and tissue processes:
- the compound inhibits the reaction [Serotonin results in increased negative regulation of colon smooth muscle contraction], in Colon (PMID 7556392)
- the compound inhibits the reaction [Methacholine Chloride results in increased positive regulation of colon smooth muscle contraction], in Colon (PMID 7556392)

Compound: 5-methoxy 3-(1,2,3,6-tetrahydro-4-pyridinyl)1H indole (MeSH C025145)
